p50-p65 NF(kappa)B complex

Organism: Homo sapiens

Subunits
Nuclear factor NF-kappa-B p105 subunit (NFKB1, UniProt P19838). NF-kappa-B is a pleiotropic transcription factor present in almost all cell types and is the endpoint of a series of signal transduction events that are initiated by a vast array of stimuli related to many biological processes such as inflammation, immunity, differentiation, cell growth, tumorigenesis and apoptosis. NF-kappa-B is a homo- or heterodimeric complex formed by the Rel-like domain-containing proteins RELA/p65, RELB, NFKB1/p105, NFKB1/p50, REL and NFKB2/p52 and the heterodimeric p65-p50 complex appears to be most abundant one. The dimers bind at kappa-B sites in the DNA of their target genes and the individual dimers have distinct preferences for different kappa-B sites that they can bind with distinguishable affinity and specificity. Different dimer combinations act as transcriptional activators or repressors, respectively. NF-kappa-B is controlled by various mechanisms of post-translational modification and subcellular compartmentalization as well as by interactions with other cofactors or corepressors. NF-kappa-B complexes are held in the cytoplasm in an inactive state complexed with members of the NF-kappa-B inhibitor (I-kappa-B) family. In a conventional activation pathway, I-kappa-B is phosphorylated by I-kappa-B kinases (IKKs) in response to different activators, subsequently degraded thus liberating the active NF-kappa-B complex which translocates to the nucleus. NF-kappa-B heterodimeric p65-p50 and RelB-p50 complexes are transcriptional activators. The NF-kappa-B p50-p50 homodimer is a transcriptional repressor, but can act as a transcriptional activator when associated with BCL3. NFKB1 appears to have dual functions such as cytoplasmic retention of attached NF-kappa-B proteins by p105 and generation of p50 by a cotranslational processing. The proteasome-mediated process ensures the production of both p50 and p105 and preserves their independent function, although processing of NFKB1/p105 also appears to occur post-translationally. p50 binds to the kappa-B consensus sequence 5'-GGRNNYYCC-3', located in the enhancer region of genes involved in immune response and acute phase reactions. In a complex with MAP3K8, NFKB1/p105 represses MAP3K8-induced MAPK signaling; active MAP3K8 is released by proteasome-dependent degradation of NFKB1/p105.
Transcription factor p65 (RELA, UniProt Q04206). NF-kappa-B is a pleiotropic transcription factor present in almost all cell types and is the endpoint of a series of signal transduction events that are initiated by a vast array of stimuli related to many biological processes such as inflammation, immunity, differentiation, cell growth, tumorigenesis and apoptosis. NF-kappa-B is a homo- or heterodimeric complex formed by the Rel-like domain-containing proteins RELA/p65, RELB, NFKB1/p105, NFKB1/p50, REL and NFKB2/p52 and the heterodimeric p65-p50 complex appears to be most abundant one. The dimers bind at kappa-B sites in the DNA of their target genes and the individual dimers have distinct preferences for different kappa-B sites that they can bind with distinguishable affinity and specificity. Different dimer combinations act as transcriptional activators or repressors, respectively. NF-kappa-B is controlled by various mechanisms of post-translational modification and subcellular compartmentalization as well as by interactions with other cofactors or corepressors. NF-kappa-B complexes are held in the cytoplasm in an inactive state complexed with members of the NF-kappa-B inhibitor (I-kappa-B) family. In a conventional activation pathway, I-kappa-B is phosphorylated by I-kappa-B kinases (IKKs) in response to different activators, subsequently degraded thus liberating the active NF-kappa-B complex which translocates to the nucleus. NF-kappa-B heterodimeric p65-p50 and p65-c-Rel complexes are transcriptional activators. The NF-kappa-B p65-p65 complex appears to be involved in invasin-mediated activation of IL-8 expression. The inhibitory effect of I-kappa-B upon NF-kappa-B the cytoplasm is exerted primarily through the interaction with p65. p65 shows a weak DNA-binding site which could contribute directly to DNA binding in the NF-kappa-B complex. Associates with chromatin at the NF-kappa-B promoter region via association with DDX1. Essential for cytokine gene expression in T-cells (PubMed:15790681).